Curated chemical-gene interactions, Comparative Toxicogenomics Database
Organism: Oryctolagus cuniculus

The compound results in decreased expression of mRNA:
- AGTR1, CYBB, NCF1, NCF4 (PMID 16157767)
- FASLG (PMID 17313769)

The compound results in increased expression of mRNA:
- KCNA4, KCND2, KCND3 (PMID 17961424)
- NOS1 (PMID 18441251)

The compound results in decreased expression of:
- MMP1, MMP3, OLR1, TIMP1 (PMID 19801495)

The compound results in decreased expression of protein:
- AGTR1 (PMID 16157767)
- MMP1 (PMID 17313769)

The compound results in increased activity of protein:
- HMGCR (PMID 9653895)

The compound results in increased expression of protein:
- NOS1 (PMID 18441251)

Interactions in context:
- the compound inhibits the reaction [Dietary Fats results in increased expression of and results in increased secretion of CRP protein] (PMID 19802540)
- Mevalonic Acid inhibits the reaction [the compound inhibits the reaction [Cholesterol, Dietary results in increased expression of EDN1 mRNA alternative form]] (PMID 15486036)
- Mevalonic Acid inhibits the reaction [the compound inhibits the reaction [Cholesterol, Dietary results in increased expression of EDN1 protein]] (PMID 15486036)
- the compound inhibits the reaction [Cholesterol, Dietary results in increased expression of EDN1 mRNA alternative form] (PMID 15486036)
- the compound inhibits the reaction [Cholesterol, Dietary results in increased expression of EDN1 protein] (PMID 15486036)
- the compound inhibits the reaction [Cholesterol, Dietary results in increased activity of F3 protein] (PMID 16971767)
- the compound inhibits the reaction [Cholesterol, Dietary results in increased expression of F3 mRNA] (PMID 16971767)
- the compound inhibits the reaction [Dietary Fats results in increased expression of MPO protein] (PMID 26453564)
- farnesyl pyrophosphate inhibits the reaction [the compound results in increased expression of NOS1 mRNA] (PMID 18441251)
- geranylgeranyl pyrophosphate inhibits the reaction [the compound results in increased expression of NOS1 mRNA] (PMID 18441251)
- Mevalonic Acid inhibits the reaction [the compound results in increased expression of NOS1 mRNA] (PMID 18441251)
- the compound inhibits the reaction [Cholesterol, Dietary results in increased activity of SERPINE1 protein] (PMID 16971767)
- the compound inhibits the reaction [Cholesterol, Dietary results in increased expression of SERPINE1 mRNA] (PMID 16971767)
- the compound inhibits the reaction [Dietary Fats results in increased expression of VEGFA protein] (PMID 19802540)
- the compound inhibits the reaction [Dietary Fats results in increased expression of VWF protein] (PMID 19802540)

Effects on cell and tissue processes:
- the compound inhibits the reaction [Dietary Fats affects cholesterol homeostasis], in Serum (PMID 19802540)
- the compound inhibits the reaction [Dietary Fats results in increased positive regulation of cholesterol biosynthetic process], in Serum (PMID 26453564)

Compound: Simvastatin (MeSH D019821)
